Hexylresorcinol
Homo sapiens, Comparative Toxicogenomics Database, MeSH D006604

Hexylresorcinol results in increased activity of protein:
- ESR1 (PMID 19063592)
- GSR (PMID 12797471)

Hexylresorcinol results in decreased activity of protein:
- CAT (PMID 12797471)

Interactions in context:
- Hexylresorcinol inhibits the reaction [Metribolone results in increased activity of AR protein] (PMID 18324785)
- Hexylresorcinol results in decreased activity of and affects the localization of TGM2 protein (PMID 21424127)
- [Hexylresorcinol results in decreased activity of TGM2 protein] which results in increased susceptibility to Cisplatin (PMID 21424127)
